NK T cell inhibition by LGALS3:NCR3 interaction. (Human)
Organism: Homo sapiens
Type: Gene Ontology causal activity model
Gene products: LGALS3, NCR3, NCR3LG1

Steps, upstream to downstream:
1. receptor ligand activity, enabled by NCR3LG1 [direct assay: PMID 19528259]
   input: NCR3 [PMID 19528259]
   occurs in: plasma membrane [PMID 19528259]
   part of: NK T cell activation [PMID 19528259]
   directly positively regulates (+) step 3 (NCR3 immune receptor activity)

2. receptor ligand inhibitor activity, enabled by LGALS3 [direct assay: PMID 26582946]
   input: NCR3 [PMID 26582946]
   occurs in: extracellular region [PMID 26582946]
   part of: negative regulation of NK T cell activation [PMID 26582946]
   directly negatively regulates (-) step 3 (NCR3 immune receptor activity) [direct assay: PMID 26582946]

3. immune receptor activity, enabled by NCR3 [direct assay: PMID 19528259]
   occurs in: plasma membrane (part of mature NK T cell) [PMID 19528259]
   part of: NK T cell activation [PMID 19528259]